Periodic genes peaking at 80 to 89% of the cell cycle
Saccharomyces cerevisiae S288C, Cyclebase 3.0 (Santos et al. 2015, PMID:25378319)

Peak time is given as a percentage of the cycle, counted from cell division.

Parent terms: is a Cell-cycle periodic genes (top 600 by Cyclebase rank)

Genes (40):
- ALD6 (aldehyde dehydrogenase (NADP(+)) ALD6): (rank 132, peak 88%)
- ALY2 (Aly2p): (rank 345, peak 89%)
- ATG42 (carboxypeptidase C): (rank 362, peak 84%)
- BEM1 (phosphatidylinositol-3-phosphate-binding protein BEM1): (rank 249, peak 87%)
- BNS1 (Bns1p): (rank 240, peak 81%)
- BSC6 (Bsc6p): (rank 569, peak 81%)
- CLN3 (cyclin CLN3): (rank 209, peak 86%)
- CYC3 (holocytochrome c synthase CYC3): (rank 485, peak 87%)
- DBF2 (serine/threonine-protein kinase DBF2): (rank 102, peak 82%)
- EIS1 (Eis1p): (rank 89, peak 82%)
- FAR1 (cyclin-dependent protein serine/threonine kinase inhibiting protein FAR1): (rank 136, peak 89%)
- FUN26 (nucleoside transmembrane transporter FUN26): (rank 320, peak 80%)
- GYP8 (GTPase-activating protein GYP8): (rank 535, peak 86%)
- HAA1 (Haa1p): (rank 554, peak 87%)
- HMLALPHA2 (homeodomain mating type protein alpha2): (rank 9, peak 81%)
- INA1 (Ina1p): (rank 423, peak 86%)
- KIN3 (serine/threonine protein kinase KIN3): (rank 123, peak 80%)
- MCM7 (DNA replication licensing factor MCM7): (rank 81, peak 88%)
- NDL1 (Ndl1p): (rank 169, peak 84%)
- PHM8 (bifunctional nucleotidase/lysophosphatidic acid phosphatase): (rank 419, peak 81%)
- PHO11 (acid phosphatase PHO11): (rank 236, peak 84%)
- PHO12 (acid phosphatase PHO12): (rank 288, peak 86%)
- PHO5 (acid phosphatase PHO5): (rank 322, peak 81%)
- PRM7 (pheromone-regulated protein PRM7): (rank 221, peak 85%)
- PRY1 (sterol-binding protein): (rank 264, peak 88%)
- RGT2 (glucose sensor): (rank 205, peak 87%)
- RPL42B (60S ribosomal protein eL42 RPL42B): (rank 341, peak 81%)
- SKN1 (beta-glucan synthesis-associated protein SKN1): (rank 109, peak 80%)
- STE2 (alpha-factor pheromone receptor STE2): (rank 287, peak 89%)
- STE6 (ATP-binding cassette a-factor transporter STE6): (rank 306, peak 89%)
- TAF2 (transcription initiation factor TFIID subunit TAF2): (rank 93, peak 87%)
- TPO4 (Tpo4p): (rank 302, peak 81%)
- UBP11 (ubiquitin-specific protease UBP11): (rank 422, peak 89%)
- UTH1 (SUN family protein UTH1): (rank 242, peak 83%)
- WTM2 (transcriptional modulator): (rank 97, peak 81%)
- YCR090C (uncharacterized protein): (rank 505, peak 80%)
- YGP1 (Ygp1p): (rank 117, peak 88%)
- YHL026C (uncharacterized protein): (rank 122, peak 81%)
- YMR253C (uncharacterized protein): (rank 344, peak 87%)
- YNL057W: (rank 416, peak 80%)
